EIF4A1: innate immunity interactions
Curated in InnateDB. Organism: Homo sapiens.

ADRB2 interacts with EIF4A1 (physical association). coimmunoprecipitation, epithelial cell, embryonic kidney cell line, PMID 23798571; affinity chromatography technology, PMID 23798571
Complex of 5 interactors (physical association). anti bait coimmunoprecipitation, epithelial cell, embryonic kidney cell line, PMID 27240544
EIF4A1 physically interacts with EIF4E (physical interaction). anti tag coimmunoprecipitation, kidney cell line, PMID 17353931